quinine 3-monooxygenase
Rhea reaction RHEA:20149

Enzyme classification: EC 1.14.14.55, quinine 3-monooxygenase
Equation: quinine + reduced [NADPH--hemoprotein reductase] + O2 = 3-hydroxyquinine + oxidized [NADPH--hemoprotein reductase] + H2O + H(+)
Left side:
- quinine [quinine(1+)]: CHEBI:137041; formula C20H25N2O2, charge 1; SMILES C=C[C@H]1C[N@@H+]2CC[C@H]1C[C@H]2[C@H](O)c1ccnc2ccc(OC)cc12
- reduced [NADPH--hemoprotein reductase]: GENERIC:11964; reactive part FMNH2 (CHEBI:57618)
- O2 [dioxygen]: CHEBI:15379; formula O2, charge 0; SMILES O=O
Right side:
- 3-hydroxyquinine [3-hydroxyquininium]: CHEBI:58234; formula C20H25N2O3, charge 1; SMILES C=C[C@@]1(O)C[N@@H+]2CC[C@H]1C[C@H]2[C@H](O)c1ccnc2ccc(OC)cc12
- oxidized [NADPH--hemoprotein reductase]: GENERIC:11965; reactive part FMN (CHEBI:58210)
- H2O [water]: CHEBI:15377; formula H2O, charge 0; SMILES O
- H(+) [hydron]: CHEBI:15378; formula H, charge 1; SMILES [H+]
Reaction SMILES (left to right): [H][C@@]1([C@H](O)C2=CC=NC3=CC=C(OC)C=C32)C[C@@H]2CC[N@H+]1C[C@@H]2C=C.CC1=C(C)C=C2C(=C1)NC1=C(NC(=O)NC1=O)N2C[C@H](O)[C@H](O)[C@H](O)COP(=O)([O-])[O-].O=O>>[H][C@@]1([C@H](O)C2=CC=NC3=CC=C(OC)C=C32)C[C@@H]2CC[N@H+]1C[C@]2(O)C=C.CC1=C(C)C=C2C(=C1)/N=C1/C(=O)[N-]C(=O)N=C1N2C[C@H](O)[C@H](O)[C@H](O)COP(=O)([O-])[O-].[H]O[H].[H+]
Status: approved, chemically balanced.
Gene Ontology function: GO:0050591 quinine 3-monooxygenase activity
Cross-references: MetaCyc 1.14.13.67-RXN; KEGG R05727

Enzymes curated in Swiss-Prot (1 proteins, 1 organisms):
- Homo sapiens (Human): CYP3A4, Cytochrome P450 3A4 (P08684; experimental; PMID:8968357)

Literature: PMID:11159812
